DNAJB1-PRKACA fusion in fibrolamellar liver cancer
Homo sapiens pathway, WikiPathways WP5514
Classified as: hepatocyte; neoplastic cell; fibrolamellar carcinoma

"Fibrolamellar carcinoma (FLC) is a liver cancer of adolescents and young adults characterized by fusions of the genes encoding the protein kinase A catalytic subunit, PRKACA, and heat shock protein, DNAJB1. The chimeric DNAJB1-PRKACA protein has increased kinase activity and is essential for FLC xenograft growth.... a core function of DNAJB1-PRKACA is the phosphorylation and inactivation of salt-inducible kinases (SIKs). This leads to deregulation of the CRTC2 transcriptional coactivator and p300 acetyltransferase, resulting in transcriptional reprogramming and increased global histone acetylation, driving malignant growth. Our studies establish a central oncogenic mechanism of DNAJB1-PRKACA and suggest the potential of targeting CRTC2/p300 in FLC. Notably, these findings link this rare cancer’s signature fusion oncoprotein to more common cancer gene alterations involving STK11 and GNAS, which also function via SIK suppression."  Diagram inspired by figure 1H in Gritti, Wan et al. (2025), https://pmc.ncbi.nlm.nih.gov/articles/PMC11803398.

How the pathway is wired:
- GNAS -> cAMP
- cAMP -> PKA (dashed line)
- cAMP -> DNAJB1:PRKACA complex (dashed line)
- PKA -| (SIK1 {P}, SIK2 {P}, SIK3 {P})
- (SIK1 {P}, SIK2 {P}, SIK3 {P}) -| Others
- (SIK1 {P}, SIK2 {P}, SIK3 {P}) -| (HDAC4 {P}, HDAC5 {P}, HDAC7 {P})
- (SIK1 {P}, SIK2 {P}, SIK3 {P}) -| CRTC2 {P}
- Others -> Fibrolamellar carcinoma
- (HDAC4 {P}, HDAC5 {P}, HDAC7 {P}) -> Fibrolamellar carcinoma
- DNAJB1:PRKACA complex -| (SIK1 {P}, SIK2 {P}, SIK3 {P})
- CRTC2 {P}:CREB1 complex -> Fibrolamellar carcinoma

Members (11): GNAS, DNAJB1, PRKACA, SIK1, SIK2, SIK3, HDAC4, HDAC5, HDAC7, CRTC2, CREB1

Compounds: cAMP

Diagram labels: PKAfus; ~100% FLC patients have PKAfus mutation; 5-year survival < 10%; Constitutive PKA kinase activity of DNAJB1-PRKACA fusion impairs activity of SIK, a tumor suppressor; Salt-inducible kinases; Class IIa HDACs
References:
- Gritti I et al. (2025) DNAJB1-PRKACA Fusion Drives Fibrolamellar Liver Cancer through Impaired SIK Signaling and CRTC2/p300-Mediated Transcriptional Reprogramming. Cancer Discov. PMID 39326063